# C1b-C1y:O2b+*+*-*+C1y+C1y:C2b-C2x; C1b-C2x:*-*:C1b+C2c-C1x+C2y; C2b-C1y:*-C1y:C1b+C2c-C1x+C1c; C2b-C1y:*-C1y:C1b+C2c-C1x+C2y; C2b-C2x:*-*:C1b+C2c-C1y+C2y; C2c-C1c:*-*:C1a+C1a+C2b-C1a+C1a+C1y; C2c-C2y:*-*:C1a+C1b+C2b-C1a+C1x+C2x
KEGG reaction class RC02990 (atom-type changes at the reaction centre, the different atoms and the matched atoms)

Substrate-product pairs:
- trans,trans-Farnesyl diphosphate / alpha-Muurolene

Reactions:
- trans,trans-Farnesyl diphosphate <=> alpha-Muurolene + Diphosphate (R10004)
